HRR25_PMID_32317286
Organism: Saccharomyces cerevisiae S288C
Type: Gene Ontology causal activity model
Gene products: HRR25

Activities:
1. activity of HRR25 [direct assay: PMID 32317286]